grey-brown conidiophore pigments biosynthetic gene cluster (FunBGCs FBGC00388)

Organism: Aspergillus nidulans FGSC A4
Core enzymes: NRPS

Genes, in cluster order
- ivoC (ANIA_10573; XP_050467678.1): cytochrome P450 monooxygenase IvoC
- ivoA (ANIA_10576; XP_050467679.1): nonribosomal peptide synthetase IvoA

References: PMID 28108400, PMID 31573806, doi:10.1016/j.fgb.2017.01.006